A biochemical reaction

## Equation
Globo-H + UDP-N-acetyl-D-galactosamine <=> Globo-A + UDP

## Pathways
Glycosphingolipid biosynthesis - globo and isoglobo series (map00603)
Metabolic pathways (map01100)

This reaction is UDP-GalNAc:Fuc alpha1->2Gal alpha1->3-N-acetylgalactosaminyltransferase.
KEGG reaction R13171

## Enzymes
glycoprotein-fucosylgalactoside alpha-N-acetylgalactosaminyltransferase (EC 2.4.1.40)

## Orthologs
histo-blood group ABO system transferase (ABO, K00709): human ABO
